Gene cluster studied by experiment.
Organism: Prevotella sp. PMUR
Genome: JABKKF010000013.1, 29296-73074
Loci: HPS56_11565-HPS56_11655
Evidence: RNA-Seq
PMID: 33113351

Genes in order:

HPS56_11565, 1-1650 (-): CAZyme, GH43_12 + CBM91
HPS56_11570, 1711-4212 (-): CAZyme, GH115
HPS56_11575, 4227-6323 (-): CAZyme, GH43_10 + CBM91
HPS56_11580, 6360-8264 (-): CAZyme, GH97
HPS56_11585, 8319-9689 (-): CAZyme, GH43_29 + CBM6
HPS56_11590, 9696-11561 (-): CAZyme, CE1 + CE1
HPS56_11595, 11577-14033 (-): CAZyme, GH95
HPS56_11600, 14043-16565 (-): CAZyme, GH115
HPS56_11610, 19440-22811 (-): hypothetical protein
HPS56_11615, 23319-27197 (-): transcription factor, HTH_8,HTH_AraC,DBD-SUPERFAMILY + 0035607
HPS56_11620, 27592-28833 (-): CAZyme, CE1
HPS56_11625, 28862-30370 (-): CAZyme, GH30_8
HPS56_11630, 30367-32043 (-): RagB/SusD family nutrient uptake outer membrane protein
HPS56_11635, 32053-35208 (-): SusC/RagA family TonB-linked outer membrane protein
HPS56_11640, 35208-36827 (-): hypothetical protein
HPS56_11645, 36868-38796 (-): fasciclin domain-containing protein
HPS56_11650, 38828-40513 (-): signal transduction protein, TPR_1
HPS56_11655, 40525-43779 (-): transporter, TC 1.B.14.6.1

The entry described above is xylan degradation locus of Prevotella sp. PMUR (PUL0625).